methylmercuric chloride
Drosophila melanogaster, Comparative Toxicogenomics Database, MeSH C004925

Methylmercuric chloride results in decreased expression of mRNA:
- Acer, Act57B, Act87E, Ada, Adh, agt, Akh, AkhR, alpha-Est1, alpha-Est2, alpha-Est3, alpha-Est7, alpha-Est8, ana, Ance-4, bgm, bnl, c(3)G, CHKov2, Cpr47Eb, CREG, cu, Cyp12b2, Cyp12c1, Cyp18a1, Cyp310a1, Cyp4ac1, Cyp4d2, Cyp4e1, Cyp6a13, Cyp6g2, Cyt-b5-r, EbpIII, Ercc1, Esp, Est-6, f, Faa, Fmo-1, fon, FucTB, fus, Gasp, Glt, GNBP1, GNBP3, Gpdh1, Gr61a, GstE7, GstE9, hb, HisCl1, Hn, Hsp70Bc, Idgf1, Idgf5, ImpE2, ImpE3, Irc, Iris, jhamt, JhI-26, Lcp65Af, lcs, Lsd-1, Lsp1beta, Lsp1gamma, lz, mael, Mf, Mhc, Mlc1, Mlc2, Mocs1, nahoda, NaPi-T, ng1, ng2, ng3, NimC3, Nplp2, Obp99c, OS9, Oseg6, Pepck1, Pgant4, phr6-4, phtm, Pig1, pio, Ppn, pst, Rab23, Reg-2, regucalcin, rhi, rpk, Rpt3R, sad, SelG, SK, smp-30, Sodh2, SPE, sPLA2, Spn42Dd, spn-D, Sr-CII, srp, sut1, Thor, Tm2, topi, tor, TotA, TpnC47D, Tps1, Tsf1, Tsp42Ek, up, Vago, wupA, yellow-b, yellow-f (PMID 20375079)
- Nlg1 (PMID 34546366)
- TTLL15 (PMID 39951334)

Methylmercuric chloride results in increased expression of mRNA:
- Acp53C14b, bam, Cpr67B, His2B:CG17949, His3:CG31613, Lcp3, Lcp65Ab2, PPO1, Pxt, Ucp4B, yellow-d2 (PMID 20375079)
- E(spl)m2-BFM, E(spl)m7-HLH, E(spl)mbeta-HLH, E(spl)mdelta-HLH, Hsp70Ab (PMID 22230562)
- E(spl)mbeta-HLH, E(spl)mgamma-HLH (PMID 16757030)
- Arc1 (PMID 39951334)
- kon (PMID 32800841)

Methylmercuric chloride results in increased expression of protein:
- Cat (PMID 35995257)

Interactions in context:
- [Cadmium Chloride co-treated with methylmercuric chloride co-treated with Diethylhexyl Phthalate co-treated with bisphenol A co-treated with 4-nonylphenol co-treated with Benzo(a)pyrene co-treated with Glyphosate] results in decreased expression of ACT5C mRNA (PMID 36603486)
- [methylmercuric chloride results in decreased susceptibility to methylmercuric chloride] which results in decreased expression of ADH mRNA (PMID 20375079)
- [methylmercuric chloride results in decreased susceptibility to methylmercuric chloride] which results in decreased expression of AGXT mRNA (PMID 20375079)
- [methylmercuric chloride results in decreased susceptibility to methylmercuric chloride] which results in decreased expression of AKHR mRNA (PMID 20375079)
- [methylmercuric chloride results in decreased susceptibility to methylmercuric chloride] which results in decreased expression of ALPHA-EST1 mRNA (PMID 20375079)
- [methylmercuric chloride results in decreased susceptibility to methylmercuric chloride] which results in decreased expression of ALPHA-EST2 mRNA (PMID 20375079)
- [Cadmium Chloride co-treated with methylmercuric chloride co-treated with Diethylhexyl Phthalate co-treated with bisphenol A co-treated with 4-nonylphenol co-treated with Benzo(a)pyrene co-treated with Glyphosate] results in decreased expression of ALPHATUB84B mRNA (PMID 36603486)
- [methylmercuric chloride results in decreased susceptibility to methylmercuric chloride] which results in decreased expression of ANCE-4 mRNA (PMID 20375079)
- [methylmercuric chloride results in decreased susceptibility to methylmercuric chloride] which results in decreased expression of ANP mRNA (PMID 20375079)
- [methylmercuric chloride results in decreased susceptibility to methylmercuric chloride] which results in increased expression of BICC mRNA (PMID 20375079)
- [Cadmium Chloride co-treated with methylmercuric chloride co-treated with Diethylhexyl Phthalate co-treated with bisphenol A co-treated with 4-nonylphenol co-treated with Benzo(a)pyrene co-treated with Glyphosate] results in decreased expression of CAT mRNA (PMID 36603486)
- [methylmercuric chloride results in decreased susceptibility to methylmercuric chloride] which results in decreased expression of CLUMSY mRNA (PMID 20375079)
- [Cadmium Chloride co-treated with methylmercuric chloride co-treated with Diethylhexyl Phthalate co-treated with bisphenol A co-treated with 4-nonylphenol co-treated with Benzo(a)pyrene co-treated with Glyphosate] results in decreased expression of CNC mRNA (PMID 36603486)
- [methylmercuric chloride results in decreased susceptibility to methylmercuric chloride] which results in decreased expression of CPR47EC mRNA (PMID 20375079)
- [methylmercuric chloride results in decreased susceptibility to methylmercuric chloride] which results in decreased expression of CTCF mRNA (PMID 20375079)
- [methylmercuric chloride results in decreased susceptibility to methylmercuric chloride] which results in increased expression of CYP12A4 mRNA (PMID 20375079)
- [Cadmium Chloride co-treated with methylmercuric chloride co-treated with Diethylhexyl Phthalate co-treated with bisphenol A co-treated with 4-nonylphenol co-treated with Benzo(a)pyrene co-treated with Glyphosate] results in decreased expression of CYP18A1 mRNA (PMID 36603486)
- [methylmercuric chloride results in decreased susceptibility to methylmercuric chloride] which results in decreased expression of CYP4AC1 mRNA (PMID 20375079)
- [methylmercuric chloride results in decreased susceptibility to methylmercuric chloride] which results in decreased expression of CYP4D1 mRNA (PMID 20375079)
- [methylmercuric chloride results in decreased susceptibility to methylmercuric chloride] which results in decreased expression of CYP4P3 mRNA (PMID 20375079)
- [methylmercuric chloride results in decreased susceptibility to methylmercuric chloride] which results in decreased expression of CYT-B5-R mRNA (PMID 20375079)
- [methylmercuric chloride results in decreased susceptibility to methylmercuric chloride] which results in increased expression of DECAY mRNA (PMID 20375079)
- [Cadmium Chloride co-treated with methylmercuric chloride co-treated with Diethylhexyl Phthalate co-treated with bisphenol A co-treated with 4-nonylphenol co-treated with Benzo(a)pyrene co-treated with Glyphosate] results in decreased expression of DNAJ-1 mRNA (PMID 36603486)
- [Cadmium Chloride co-treated with methylmercuric chloride co-treated with Diethylhexyl Phthalate co-treated with bisphenol A co-treated with 4-nonylphenol co-treated with Benzo(a)pyrene co-treated with Glyphosate] results in decreased expression of ECR mRNA (PMID 36603486)
- N-(2(R)-2-(hydroxamidocarbonylmethyl)-4-methylpentanoyl)-L-tryptophan methylamide inhibits the reaction [methylmercuric chloride results in increased expression of E(SPL)MGAMMA-HLH mRNA] (PMID 16757030)
- N protein promotes the reaction [methylmercuric chloride results in increased expression of E(SPL)MGAMMA-HLH mRNA] (PMID 16757030)
- [methylmercuric chloride results in decreased susceptibility to methylmercuric chloride] which results in decreased expression of EST-6 mRNA (PMID 20375079)
- [methylmercuric chloride results in decreased susceptibility to methylmercuric chloride] which results in decreased expression of F mRNA (PMID 20375079)
- [methylmercuric chloride results in decreased susceptibility to methylmercuric chloride] which results in decreased expression of FMO-1 mRNA (PMID 20375079)
- [methylmercuric chloride results in decreased susceptibility to methylmercuric chloride] which results in decreased expression of FON mRNA (PMID 20375079)
- [methylmercuric chloride results in decreased susceptibility to methylmercuric chloride] which results in decreased expression of GKT mRNA (PMID 20375079)
- [methylmercuric chloride results in decreased susceptibility to methylmercuric chloride] which results in decreased expression of GLT mRNA (PMID 20375079)
- [methylmercuric chloride results in decreased susceptibility to methylmercuric chloride] which results in increased expression of GP210 mRNA (PMID 20375079)
- [methylmercuric chloride results in decreased susceptibility to methylmercuric chloride] which results in decreased expression of GPDH1 mRNA (PMID 20375079)
- [methylmercuric chloride results in decreased susceptibility to methylmercuric chloride] which results in increased expression of GR61A mRNA (PMID 20375079)
- GSTD1 affects the susceptibility to methylmercuric chloride (PMID 28184905)
- [methylmercuric chloride results in decreased susceptibility to methylmercuric chloride] which results in increased expression of GSTD2 mRNA (PMID 20375079)
- GSTE1 affects the susceptibility to methylmercuric chloride (PMID 28184905)
- [methylmercuric chloride results in decreased susceptibility to methylmercuric chloride] which results in decreased expression of GSTE7 mRNA (PMID 20375079)
- [methylmercuric chloride results in decreased susceptibility to methylmercuric chloride] which results in decreased expression of GSTE9 mRNA (PMID 20375079)
- GSTS1 affects the susceptibility to methylmercuric chloride (PMID 28184905)
- [methylmercuric chloride results in decreased susceptibility to methylmercuric chloride] which results in increased expression of HESR mRNA (PMID 20375079)
- [methylmercuric chloride results in decreased susceptibility to methylmercuric chloride] which results in increased expression of HIS3:CG31613 mRNA (PMID 20375079)
- [methylmercuric chloride results in decreased susceptibility to methylmercuric chloride] which results in decreased expression of HN mRNA (PMID 20375079)
- [methylmercuric chloride results in decreased susceptibility to methylmercuric chloride] which results in decreased expression of HSC70-2 mRNA (PMID 20375079)
- [Cadmium Chloride co-treated with methylmercuric chloride co-treated with Diethylhexyl Phthalate co-treated with bisphenol A co-treated with 4-nonylphenol co-treated with Benzo(a)pyrene co-treated with Glyphosate] results in decreased expression of HSP23 mRNA (PMID 36603486)
- [Cadmium Chloride co-treated with methylmercuric chloride co-treated with Diethylhexyl Phthalate co-treated with bisphenol A co-treated with 4-nonylphenol co-treated with Benzo(a)pyrene co-treated with Glyphosate] results in decreased expression of HSP68 mRNA (PMID 36603486)
- [methylmercuric chloride results in decreased susceptibility to methylmercuric chloride] which results in increased expression of HSP68 mRNA (PMID 20375079)
- [Cadmium Chloride co-treated with methylmercuric chloride co-treated with Diethylhexyl Phthalate co-treated with bisphenol A co-treated with 4-nonylphenol co-treated with Benzo(a)pyrene co-treated with Glyphosate] results in decreased expression of HSP83 mRNA (PMID 36603486)
- [methylmercuric chloride results in decreased susceptibility to methylmercuric chloride] which results in decreased expression of IDGF1 mRNA (PMID 20375079)
- [methylmercuric chloride results in decreased susceptibility to methylmercuric chloride] which results in decreased expression of IDGF5 mRNA (PMID 20375079)
- [methylmercuric chloride results in decreased susceptibility to methylmercuric chloride] which results in increased expression of IM2 mRNA (PMID 20375079)
- [Cadmium Chloride co-treated with methylmercuric chloride co-treated with Diethylhexyl Phthalate co-treated with bisphenol A co-treated with 4-nonylphenol co-treated with Benzo(a)pyrene co-treated with Glyphosate] results in decreased expression of IMD mRNA (PMID 36603486)
- [methylmercuric chloride results in decreased susceptibility to methylmercuric chloride] which results in decreased expression of IMPE1 mRNA (PMID 20375079)
- [methylmercuric chloride results in decreased susceptibility to methylmercuric chloride] which results in decreased expression of IRIS mRNA (PMID 20375079)
- [methylmercuric chloride results in decreased susceptibility to methylmercuric chloride] which results in increased expression of KRIMP mRNA (PMID 20375079)
- [methylmercuric chloride results in decreased susceptibility to methylmercuric chloride] which results in decreased expression of LCP65AB2 mRNA (PMID 20375079)
- [methylmercuric chloride results in decreased susceptibility to methylmercuric chloride] which results in decreased expression of LECTIN-28C mRNA (PMID 20375079)
- [methylmercuric chloride results in decreased susceptibility to methylmercuric chloride] which results in decreased expression of LSD-1 mRNA (PMID 20375079)
- [methylmercuric chloride results in decreased susceptibility to methylmercuric chloride] which results in decreased expression of LSP1BETA mRNA (PMID 20375079)
- [methylmercuric chloride results in decreased susceptibility to methylmercuric chloride] which results in decreased expression of LSP1GAMMA mRNA (PMID 20375079)
- [methylmercuric chloride results in decreased susceptibility to methylmercuric chloride] which results in decreased expression of MAEL mRNA (PMID 20375079)
- [Cadmium Chloride co-treated with methylmercuric chloride co-treated with Diethylhexyl Phthalate co-treated with bisphenol A co-treated with 4-nonylphenol co-treated with Benzo(a)pyrene co-treated with Glyphosate] results in decreased expression of MEF2 mRNA (PMID 36603486)
- [Cadmium Chloride co-treated with methylmercuric chloride co-treated with Diethylhexyl Phthalate co-treated with bisphenol A co-treated with 4-nonylphenol co-treated with Benzo(a)pyrene co-treated with Glyphosate] results in decreased expression of MET mRNA (PMID 36603486)
- [methylmercuric chloride results in decreased susceptibility to methylmercuric chloride] which results in decreased expression of MHC mRNA (PMID 20375079)
- [methylmercuric chloride results in decreased susceptibility to methylmercuric chloride] which results in decreased expression of MLC1 mRNA (PMID 20375079)
- [methylmercuric chloride results in decreased susceptibility to methylmercuric chloride] which results in decreased expression of MLP60A mRNA (PMID 20375079)
- [methylmercuric chloride results in decreased susceptibility to methylmercuric chloride] which results in decreased expression of MOD(MDG4) mRNA (PMID 20375079)
- [methylmercuric chloride results in decreased susceptibility to methylmercuric chloride] which results in increased expression of MTHL4 mRNA (PMID 20375079)
- [methylmercuric chloride results in decreased susceptibility to methylmercuric chloride] which results in decreased expression of MTHL8 mRNA (PMID 20375079)
- [Cadmium Chloride co-treated with methylmercuric chloride co-treated with Diethylhexyl Phthalate co-treated with bisphenol A co-treated with 4-nonylphenol co-treated with Benzo(a)pyrene co-treated with Glyphosate] results in increased expression of MTNA mRNA (PMID 36603486)
- [Cadmium Chloride co-treated with methylmercuric chloride co-treated with Diethylhexyl Phthalate co-treated with bisphenol A co-treated with 4-nonylphenol co-treated with Benzo(a)pyrene co-treated with Glyphosate] results in increased expression of MTNB mRNA (PMID 36603486)
- methylmercuric chloride results in increased cleavage of and results in increased activity of N protein (PMID 16757030)
- [methylmercuric chloride results in decreased susceptibility to methylmercuric chloride] which results in decreased expression of NG1 mRNA (PMID 20375079)
- [methylmercuric chloride results in decreased susceptibility to methylmercuric chloride] which results in decreased expression of NG2 mRNA (PMID 20375079)
- [methylmercuric chloride results in decreased susceptibility to methylmercuric chloride] which results in decreased expression of NG3 mRNA (PMID 20375079)
- [methylmercuric chloride results in decreased susceptibility to methylmercuric chloride] which results in increased expression of NG4 mRNA (PMID 20375079)
- NLG1 affects the susceptibility to methylmercuric chloride (PMID 34546366)
- [methylmercuric chloride results in decreased susceptibility to methylmercuric chloride] which results in decreased expression of NPLP2 mRNA (PMID 20375079)
- [methylmercuric chloride results in decreased susceptibility to methylmercuric chloride] which results in increased expression of OBP56A mRNA (PMID 20375079)
- [methylmercuric chloride results in decreased susceptibility to methylmercuric chloride] which results in decreased expression of OBP56H mRNA (PMID 20375079)
- [methylmercuric chloride results in decreased susceptibility to methylmercuric chloride] which results in decreased expression of OBP83CD mRNA (PMID 20375079)
- [methylmercuric chloride results in decreased susceptibility to methylmercuric chloride] which results in decreased expression of OBP99C mRNA (PMID 20375079)
- [methylmercuric chloride results in decreased susceptibility to methylmercuric chloride] which results in decreased expression of ODC2 mRNA (PMID 20375079)
- [methylmercuric chloride results in decreased susceptibility to methylmercuric chloride] which results in decreased expression of OS9 mRNA (PMID 20375079)
- [methylmercuric chloride results in decreased susceptibility to methylmercuric chloride] which results in decreased expression of P24-2 mRNA (PMID 20375079)
- [Cadmium Chloride co-treated with methylmercuric chloride co-treated with Diethylhexyl Phthalate co-treated with bisphenol A co-treated with 4-nonylphenol co-treated with Benzo(a)pyrene co-treated with Glyphosate] results in decreased expression of P38A mRNA (PMID 36603486)
- [methylmercuric chloride results in decreased susceptibility to methylmercuric chloride] which results in decreased expression of PGRP-SD mRNA (PMID 20375079)
- [methylmercuric chloride results in decreased susceptibility to methylmercuric chloride] which results in decreased expression of PH4ALPHASG2 mRNA (PMID 20375079)
- [methylmercuric chloride results in decreased susceptibility to methylmercuric chloride] which results in decreased expression of PRX6C mRNA (PMID 20375079)
- [methylmercuric chloride results in decreased susceptibility to methylmercuric chloride] which results in decreased expression of REG-2 mRNA (PMID 20375079)
- [methylmercuric chloride results in decreased susceptibility to methylmercuric chloride] which results in decreased expression of REGUCALCIN mRNA (PMID 20375079)
- [methylmercuric chloride results in decreased susceptibility to methylmercuric chloride] which results in increased expression of ROBL62A mRNA (PMID 20375079)
- [methylmercuric chloride results in decreased susceptibility to methylmercuric chloride] which results in increased expression of SHN mRNA (PMID 20375079)
- [Cadmium Chloride co-treated with methylmercuric chloride co-treated with Diethylhexyl Phthalate co-treated with bisphenol A co-treated with 4-nonylphenol co-treated with Benzo(a)pyrene co-treated with Glyphosate] results in decreased expression of SIRT1 mRNA (PMID 36603486)
- [methylmercuric chloride results in decreased susceptibility to methylmercuric chloride] which results in increased expression of SK mRNA (PMID 20375079)
- [methylmercuric chloride results in decreased susceptibility to methylmercuric chloride] which results in increased expression of SMP-30 mRNA (PMID 20375079)
- [Cadmium Chloride co-treated with methylmercuric chloride co-treated with Diethylhexyl Phthalate co-treated with bisphenol A co-treated with 4-nonylphenol co-treated with Benzo(a)pyrene co-treated with Glyphosate] results in decreased expression of SOD1 mRNA (PMID 36603486)
- [methylmercuric chloride results in decreased susceptibility to methylmercuric chloride] which results in decreased expression of SPE mRNA (PMID 20375079)
- [methylmercuric chloride results in decreased susceptibility to methylmercuric chloride] which results in increased expression of STE12DOR mRNA (PMID 20375079)
- [methylmercuric chloride results in decreased susceptibility to methylmercuric chloride] which results in increased expression of STV mRNA (PMID 20375079)
- [methylmercuric chloride results in decreased susceptibility to methylmercuric chloride] which results in increased expression of SU(W[A]) mRNA (PMID 20375079)
- [Cadmium Chloride co-treated with methylmercuric chloride co-treated with Diethylhexyl Phthalate co-treated with bisphenol A co-treated with 4-nonylphenol co-treated with Benzo(a)pyrene co-treated with Glyphosate] results in decreased expression of TL mRNA (PMID 36603486)
- TOTA protein results in decreased susceptibility to methylmercuric chloride (PMID 20375079)
- [methylmercuric chloride results in decreased susceptibility to methylmercuric chloride] which results in decreased expression of TPNC47D mRNA (PMID 20375079)
- [methylmercuric chloride results in decreased susceptibility to methylmercuric chloride] which results in decreased expression of TPS1 mRNA (PMID 20375079)
- [methylmercuric chloride results in decreased susceptibility to methylmercuric chloride] which results in decreased expression of TSP29FB mRNA (PMID 20375079)
- [methylmercuric chloride results in decreased susceptibility to methylmercuric chloride] which results in increased expression of TYN mRNA (PMID 20375079)
- [methylmercuric chloride results in decreased susceptibility to methylmercuric chloride] which results in increased expression of UGT302K1 mRNA (PMID 20375079)
- [methylmercuric chloride results in decreased susceptibility to methylmercuric chloride] which results in decreased expression of UGT35C1 mRNA (PMID 20375079)
- [methylmercuric chloride results in decreased susceptibility to methylmercuric chloride] which results in decreased expression of UP mRNA (PMID 20375079)
- [methylmercuric chloride results in decreased susceptibility to methylmercuric chloride] which results in decreased expression of VAGO mRNA (PMID 20375079)
- [methylmercuric chloride results in decreased susceptibility to methylmercuric chloride] which results in increased expression of VANIN-LIKE mRNA (PMID 20375079)
- [methylmercuric chloride results in decreased susceptibility to methylmercuric chloride] which results in decreased expression of WUPA mRNA (PMID 20375079)

Effects on cell and tissue processes:
- methylmercuric chloride results in decreased eclosion (PMID 32800841)
- methylmercuric chloride results in decreased eclosion, in Muscles, Neurons (PMID 34546366)
- NLG1 protein inhibits the reaction [methylmercuric chloride results in decreased eclosion], in Muscles, Neurons (PMID 34546366)
- methylmercuric chloride results in decreased flight, in Muscles, Neuromuscular Junction (PMID 34546366)
- NLG1 protein inhibits the reaction [methylmercuric chloride results in decreased flight], in Muscles, Neuromuscular Junction (PMID 34546366)
- methylmercuric chloride results in decreased flight behavior, in Wings, Animal (PMID 39951334)
- methylmercuric chloride results in decreased flight involved in flight behavior (PMID 32800841)
- methylmercuric chloride results in decreased innervation, in Muscles, Neuromuscular Junction (PMID 34546366)
- [Cadmium Chloride co-treated with methylmercuric chloride co-treated with Diethylhexyl Phthalate co-treated with bisphenol A co-treated with 4-nonylphenol co-treated with Benzo(a)pyrene co-treated with Glyphosate] affects larval development (PMID 36603486)
- [[Cadmium Chloride co-treated with methylmercuric chloride co-treated with Diethylhexyl Phthalate co-treated with bisphenol A co-treated with 4-nonylphenol co-treated with Benzo(a)pyrene co-treated with Glyphosate] affects larval development] which affects pupation (PMID 36603486)
- methylmercuric chloride results in increased membrane lipid catabolic process, in Head, Torso (PMID 35995257)
- methylmercuric chloride results in decreased motor behavior, in Head, Torso, Extremities (PMID 35995257)
- methylmercuric chloride affects muscle structure development, in Muscles (PMID 32800841)
- [methylmercuric chloride results in increased cleavage of and results in increased activity of N protein] which results in increased Notch signaling pathway, in Neurons, Cell Line (PMID 16757030)
- [GSTD1 affects the susceptibility to methylmercuric chloride] which affects regulation of eclosion, in Embryo, Nonmammalian (PMID 28184905)
- [GSTE1 affects the susceptibility to methylmercuric chloride] which affects regulation of eclosion, in Embryo, Nonmammalian (PMID 28184905)
- [GSTP1 results in decreased susceptibility to methylmercuric chloride] which affects regulation of eclosion, in Embryo, Nonmammalian (PMID 28184905)
- [GSTS1 affects the susceptibility to methylmercuric chloride] which affects regulation of eclosion, in Embryo, Nonmammalian (PMID 28184905)
- methylmercuric chloride affects regulation of gene expression, in Muscles (PMID 39951334)
- methylmercuric chloride results in increased regulation of grooming behavior, in Head, Torso, Extremities (PMID 35995257)
